Increased 11β-Hydroxysteroid dehydrogenase type 1 activity leading to MASLD progression via lipogenesis-associated endoplasmic reticulum stress
Adverse outcome pathway 629, AOP-Wiki. Short name: Increased 11β-HSD1 leading to MASLD via DNL-associated ER stress
OECD status: Under Development

Abstract:
This adverse outcome pathway (AOP) describes a mechanistic sequence linking altered glucocorticoid receptor (GR) signaling to the progression of metabolic dysfunction–associated steatotic liver disease (MASLD) through suppression of hepatic de novo lipogenesis (DNL) and subsequent endoplasmic reticulum (ER) stress. Disruption of GR signaling reduces coordinated lipogenic and lipid-buffering pathways, impairing the hepatocyte’s capacity to safely esterify and process fatty acids. This imbalance promotes hepatocellular lipotoxicity and lipid accumulation within the ER, triggering ER stress and maladaptive unfolded protein response signaling. Sustained ER stress leads to hepatocyte injury, inflammatory activation, and profibrotic signaling, including TGF-β–mediated hepatic stellate cell activation. These processes drive progression from steatosis to steatohepatitis (MASH), fibrosis, and cirrhosis. This AOP provides a biologically plausible and regulatory-relevant framework for identifying endocrine-disrupting chemicals (EDCs) that promote MASLD progression through GR-mediated disruption of hepatic lipid buffering and ER homeostasis.

Events in order:
1. Molecular initiating event: Increase, 11β-Hydroxysteroid dehydrogenase type 1 activity [molecular level]
2. Key event: Increase, Hepatic intracellular active glucocorticoids [cellular level]
3. Key event: Increase, Glucocorticoid receptor activation [molecular level]
4. Key event: Increase, De novo lipogenesis [cellular level]
5. Key event: Increase, Hepatocellular lipotoxicity [cellular level]
6. Key event: Increase, Endoplasmic reticulum stress [cellular level]
7. Key event: Increase, Cell injury/death [cellular level]
8. Key event: Increase, Kupffer cell activation [cellular level]
9. Key event: Increase, Transforming growth factor-beta signaling [molecular level]
10. Key event: Increase, Hepatic stellate cell activation [cellular level]
11. Key event: Increase, Collagen accumulation [tissue level]
12. Key event: Increase, Regenerative nodule formation [tissue level]
13. Adverse outcome: Increase, Liver steatosis [organ level]
14. Adverse outcome: Increase, Steatohepatitis [organ level]
15. Adverse outcome: Increase, Liver fibrosis [organ level]
16. Adverse outcome: Increase, Cirrhosis [organ level]

Causal links:
- Increase, 11β-Hydroxysteroid dehydrogenase type 1 activity leads to Increase, Hepatic intracellular active glucocorticoids (adjacent)
- Increase, Hepatic intracellular active glucocorticoids leads to Increase, Glucocorticoid receptor activation (adjacent)
- Increase, Glucocorticoid receptor activation leads to Increase, De novo lipogenesis (adjacent)
- Increase, De novo lipogenesis leads to Increase, Liver steatosis (adjacent)
- Increase, Liver steatosis leads to Increase, Hepatocellular lipotoxicity (adjacent)
- Increase, Hepatocellular lipotoxicity leads to Increase, Endoplasmic reticulum stress (adjacent)
- Increase, Endoplasmic reticulum stress leads to Increase, Cell injury/death (adjacent)
- Increase, Cell injury/death leads to Increase, Kupffer cell activation (adjacent)
- Increase, Kupffer cell activation leads to Increase, Steatohepatitis (adjacent)
- Increase, Steatohepatitis leads to Increase, Transforming growth factor-beta signaling (adjacent)
- Increase, Transforming growth factor-beta signaling leads to Increase, Hepatic stellate cell activation (adjacent)
- Increase, Hepatic stellate cell activation leads to Increase, Collagen accumulation (adjacent)
- Increase, Collagen accumulation leads to Increase, Liver fibrosis (adjacent)
- Increase, Liver fibrosis leads to Increase, Regenerative nodule formation (adjacent)
- Increase, Regenerative nodule formation leads to Increase, Cirrhosis (adjacent)

Background:
Although increased de novo lipogenesis is frequently associated with hepatic steatosis, adequate lipogenic capacity is also essential for maintaining ER and hepatocyte homeostasis. De novo lipogenesis supports triglyceride synthesis, lipid remodeling, and buffering of excess fatty acids, processes that limit the accumulation of toxic lipid intermediates within the ER. Suppression of DNL can therefore increase susceptibility to lipotoxic stress, particularly under conditions of ongoing lipid exposure.
Glucocorticoid receptor (GR) signaling regulates transcriptional programs involved in hepatic lipogenesis, fatty acid handling, and cellular stress responses. Altered GR signaling—due to dysregulation or chemical interference—can suppress DNL, disrupt ER lipid balance, and promote ER stress. This AOP was developed to capture this mechanistically distinct pathway linking GR perturbation to MASLD progression through ER stress rather than mitochondrial dysfunction.

Development strategy:
The AOP was developed using an expert-driven conceptual framework supported by targeted literature evaluation across endocrine signaling, hepatic lipid metabolism, ER stress biology, and chronic liver disease. Initial scoping identified reduced DNL as a plausible upstream disturbance capable of inducing ER stress independently of increased lipid influx or impaired lipid export.
Focused literature searches were conducted to identify evidence supporting:
-
GR regulation of hepatic lipogenic gene networks
-
Consequences of suppressed DNL on lipid buffering and ER lipid composition
-
Induction of ER stress by lipid imbalance and lipotoxic species
-
ER stress–mediated hepatocyte injury and inflammatory signaling
-
Fibrogenic pathways involving TGF-β signaling and hepatic stellate cell activation
Evidence from human studies, animal models, and mechanistic in vitro systems was prioritized, with emphasis on chronic perturbations relevant to endocrine disruption.

Regulatory relevance (Increase, Liver steatosis):
Steatosis is a regulatory endpoint and has been used as an endpoint in many US EPA assessments, including IRIS assessments.

Regulatory relevance (Increase, Steatohepatitis):
Steatohepatitis represents a clinically recognized and pathologically defined stage of metabolic dysfunction–associated steatotic liver disease (MASLD), characterized by hepatic steatosis accompanied by hepatocellular injury and inflammation. It is a critical transition point between reversible metabolic steatosis and progressive, potentially irreversible liver pathology, including fibrosis, cirrhosis, and hepatocellular carcinoma. As such, an increase in steatohepatitis severity constitutes a biologically meaningful and adverse health outcome.
Human Health Relevance
Steatohepatitis (formerly NASH; now MASH under MASLD nomenclature) is associated with:
-
Increased risk of liver fibrosis progression
-
Elevated liver-related morbidity and mortality
-
Increased risk of hepatocellular carcinoma
-
Higher overall cardiometabolic mortality
Histologically confirmed steatohepatitis is a strong predictor of disease progression compared to simple steatosis. Therefore, regulatory concern is substantially higher once inflammatory and hepatocellular injury components are present.
Scientific Basis for Domain of Applicability
Taxonomic Applicability
The adverse outcome is highly relevant to mammals, particularly humans, due to conserved hepatic architecture, lipid metabolism, inflammatory signaling, and fibrogenic pathways. Rodent models (e.g., high-fat diet, Western diet, glucocorticoid exposure models) reliably reproduce key histopathological features of steatohepatitis, including:
-
Steatosis with hepatocyte ballooning
-
Lobular inflammation
-
Early perisinusoidal fibrosis
This cross-species concordance supports high biological plausibility within Mammalia.
Life Stage Applicability
The adverse outcome is most relevant in adolescent and adult life stages, where metabolic systems are fully developed and chronic exposure conditions can lead to progressive disease. While pediatric MASLD exists, the majority of mechanistic and regulatory evidence derives from adult populations and adult rodent models.
Sex Applicability
Steatohepatitis occurs in both males and females. Sex differences in susceptibility and progression rate have been reported, likely reflecting hormonal influences on lipid metabolism and inflammation. However, the pathological entity and its progression mechanisms are conserved across sexes.
Weight of Evidence for Adversity
The weight of evidence supporting steatohepatitis as an adverse outcome is strong based on:
-
Clinical Evidence
-
Histologically confirmed steatohepatitis predicts fibrosis progression and mortality.
-
Longitudinal human studies demonstrate increased liver-related outcomes compared to simple steatosis.
-
Pathophysiological Evidence
-
Hepatocyte ballooning reflects cellular injury and cytoskeletal disruption.
-
Inflammatory infiltration drives sustained tissue damage and fibrogenesis.
-
Cytokine and TGF-β signaling link inflammation directly to fibrosis progression.
-
Consistency Across Models
-
Reproducible induction in multiple rodent models.
-
Mechanistic concordance between experimental systems and human disease.
-
Irreversibility Consideration
-
While early steatohepatitis may be partially reversible, sustained inflammation significantly increases the probability of irreversible fibrosis.
Regulatory Relevance
An increase in steatohepatitis severity represents:
-
A clear adverse effect at the organ level
-
A progression beyond adaptive metabolic perturbation
-
A disease-defining pathological state recognized in clinical practice
From a regulatory perspective, this adverse outcome is relevant for:
-
Hazard identification
-
Chronic toxicity assessment
-
Endocrine and metabolic disruptor evaluation
-
Integration into adverse outcome pathways supporting chemical prioritization
Because steatohepatitis is a well-defined diagnostic and pathological entity with established clinical consequences, it provides a robust anchor for AOP-based risk assessment frameworks.

Regulatory relevance (Increase, Liver fibrosis):
From the OECD - GUIDANCE DOCUMENT ON DEVELOPING AND ASSESSING ADVERSE OUTCOME PATHWAYS - Series on Testing and Assessment 18: "...an adverse effect that is of regulatory interest (e.g. repeated dose liver fibrosis)"

Regulatory relevance (Increase, Cirrhosis):
An increase in cirrhosis represents:
-
A severe, adverse organ-level outcome
-
Largely irreversible structural liver damage
-
A major determinant of liver-related morbidity and mortality
From a regulatory perspective, cirrhosis constitutes a high-concern adverse outcome suitable for:
-
Chronic toxicity hazard identification
-
Chemical prioritization
-
Risk assessment frameworks
Because cirrhosis reflects irreversible architectural and functional liver impairment, it anchors the most severe end of MASLD progression within the AOP network.

Overall assessment:
This AOP is biologically plausible and supported by moderate empirical evidence demonstrating that suppression of hepatic lipogenesis can exacerbate ER stress and promote progressive liver injury. The sequence of key events reflects conserved cellular stress and fibrogenic mechanisms observed across mammalian species.
The AOP is particularly relevant for hazard identification and prioritization of chemicals that interfere with GR-regulated lipid homeostasis but may not induce classical steatogenic or insulin-resistant phenotypes. It complements other GR-mediated MASLD AOPs by highlighting ER stress as a downstream consequence of impaired lipid buffering capacity.

Domain of applicability:
-
Taxa: Mammals (humans and laboratory rodents)
-
Life stage: Primarily adolescents and adults
-
Sex: Applicable to both sexes; sex-dependent modulation of lipogenic and stress responses may occur
-
Biological context: Chronic endocrine perturbation, altered lipid handling, metabolic stress
This AOP is not intended to describe acute liver toxicity and is most applicable to chronic exposure scenarios.

Essentiality of the key events:
Evidence supporting the essentiality of the key events includes:
-
Altered GR signaling: Experimental modulation of GR activity alters hepatic lipogenic programs and ER homeostasis.
-
Reduced de novo lipogenesis: Suppression of DNL limits lipid buffering capacity, increasing susceptibility to ER lipid overload and stress.
-
ER stress: Attenuation of ER stress pathways reduces hepatocyte injury, inflammation, and disease severity in MASLD models.
-
Inflammatory and fibrogenic activation: Inhibition of Kupffer cell activation, hepatic stellate cell activation, or TGF-β signaling mitigates fibrosis progression.
These findings support the causal role of each KE in driving downstream MASLD outcomes.

Weight of evidence:
Across the KERs in this AOP:
-
Biological plausibility is strong, based on established roles of DNL in maintaining ER lipid balance and hepatocyte homeostasis.
-
Empirical support is moderate, with increasing evidence linking reduced lipogenesis to ER stress and liver injury.
-
Quantitative understanding is limited, particularly regarding thresholds at which reduced DNL transitions from adaptive to maladaptive responses.
Overall, the weight of evidence supports confidence in the pathway for regulatory-relevant applications.

Known modulating factors:
Modulating Factor (MF) | Influence or Outcome | KER(s) involved
Dietary fatty acid load | Modulates reliance on DNL for lipid buffering | DNL ↓ → ER stress
Insulin signaling status | Influences lipogenic gene expression | GR signaling → DNL
ER chaperone capacity | Alters resilience to lipid-induced ER stress | ER stress → cell injury
Inflammatory milieu | Amplifies hepatocyte injury and fibrogenesis | Cell injury → fibrosis

Quantitative considerations:
Quantitative data exist for individual links between reduced DNL, altered lipid composition, and ER stress marker induction. However, quantitative integration across downstream inflammatory and fibrotic events remains limited. Accordingly, this AOP is best applied qualitatively or semi-quantitatively.

Potential applications:
This AOP may support:
-
Identification of GR-modulating chemicals that impair hepatic lipid buffering capacity
-
Inclusion of ER stress endpoints in MASLD-relevant testing strategies
-
Complementary assessment of ER-centered mechanisms alongside mitochondrial stress pathways
-
Construction of AOP networks capturing multiple GR-mediated routes to MASLD progression